# T-box(Ala) regulon

Organism: Lactobacillus salivarius subsp. salivarius UCC118
Source: RegPrecise 3
Regulator type: RNA regulatory element
Size: 1 genes in 1 operons
Method: comparative genomics reconstruction; positions are relative to the first gene's start codon

Regulated operons:
Operon alaS
  Element: TACTTTGACTTGAAT... at -242 (score 64.9)
  alaS (LSL_1111): Alanyl-tRNA synthetase (EC 6.1.1.7)

Biological process: Amino acid metabolism
Effector: Ala-tRNA
Regulator family: RF00230
Regulog: T-box(Ala) - Lactobacillaceae
